Before entering into this field, a short recall of the state of the art of the sterol biosynthesis is needed
Sterol Metabolism. Pierre Benveniste. Arabidopsis Book. 2002;1:e0004. PMC3243374, F2b

Before entering into this field, a short recall of the state of the art of the sterol biosynthesis is needed. Sterol biosynthesis is complex and involves at least 25 steps from isopentenyl diphosphate, the commited precursor of all isoprenoids, to end pathway sterols. The biosynthetic scheme of is common to most higher plants and also applies to Arabidopsis. From isopentenyl diphosphate to 2,3-oxidosqualene (OS) the biosynthetic pathway is the same in eukaryotes, however profound differences exist downstream of OS (). Whereas OS is cyclized to lanosterol in nonphotosynthetic eukaryotes, it is cyclized to cycloartenol, an isomer of lanosterol possessing a cyclopropane ring in place of the Δ8 double bond, in photosynthetic eukaryotes. However some exceptions to this rule will be discussed below. As end pathway plant sterols do not contain a cyclopropane ring, an enzyme capable of opening it exist in photosynthetic eukaryotes. A third difference consists in the presence in higher plant sterols (sitosterol, stigmasterol…) of an extra 24-ethyl group, resulting from two methylation steps situated between cycloartenol and end pathway sterols. Sterols from vertebrates are not alkylated at C-24, whereas sterols from most fungi possess only one methyl at C-24. Finally the passage from cycloartenol to end pathway sterols involves three demethylation steps at positions C4 and C14 of the sterol skeleton. The order and the position of these steps strongly differ in non photosynthetic and photosynthetic eukaryotes.
